A compound

Properties:
* Formula: C9H8O4
* Exact mass: 180.0423
* Mol weight: 180.16

Reactions:
* cis-3-(3-Carboxyethenyl)-3,5-cyclohexadiene-1,2-diol + NAD+ <=> this compound + NADH + H+ (R06785, EC 1.3.1.87)
* trans-3-Hydroxycinnamate + Oxygen + NADH + H+ <=> this compound + H2O + NAD+ (R06787, EC 1.14.13.127)
* this compound + Oxygen <=> 2-Hydroxy-6-ketononatrienedioate (R06788, EC 1.13.11.16)

Pathways:
* Phenylalanine metabolism (map00360)
* Metabolic pathways (map01100)
* Microbial metabolism in diverse environments (map01120)
* Degradation of aromatic compounds (map01220)

Modules:
* Trans-cinnamate degradation, trans-cinnamate => acetyl-CoA (M00545)

This compound is trans-2,3-Dihydroxycinnamate.
KEGG compound C12623
Also called: (2E)-3-(2,3-Dihydroxyphenyl)prop-2-enoate

Cross-references:
* PubChem: 583013
* ChEBI: 32356
* J-GLOBAL: J2.121.218K
